Organism: Homo sapiens
Source: CORUM
Cell line: HEK cells
Purification: fluorescence microscopy
Reference: PMID 26833786

Subunits (3):
- RAB8A (RAB8A, member RAS oncogene family): Ras-related protein Rab-8A
- EHBP1 (EH domain binding protein 1): EH domain-binding protein 1
- BIN1 (bridging integrator 1): Myc box-dependent-interacting protein 1

Complex: BIN1-EHBP1-RAB8A complex
Rab8, EHBP1L1, and Bin1 play a role in apical protein transport and that Rab8 may play an additional role in basolateral transport in small intestine polarized epithelial cells (PMID:26833786).
Functions: regulation of protein transport
